L-asparagine biosynthesis in Fusobacterium nucleatum subsp. nucleatum (strain ATCC 25586 / DSM 15643 / BCRC 10681 / CIP 101130 / JCM 8532 / KCTC 2640 / LMG 13131 / VPI 4355)

Class: Amino-acid biosynthesis

Sub-pathway: L-asparagine from L-aspartate (ammonia route)
Step 1 of 1: Aspartate--ammonia ligase, gene asnA (FN0776), UniProt P58824, EC 6.3.1.1
  L-aspartate + NH4(+) + ATP = L-asparagine + AMP + diphosphate + H(+) [RHEA:11372]
  Location: Cytoplasm
  Evidence for the pathway: by sequence model
